Organism: Mycobacterium ulcerans (strain Agy99)

Sub-pathway: 5-amino-1-(5-phospho-D-ribosyl)imidazole-4-carboxamide from 5-amino-1-(5-phospho-D-ribosyl)imidazole-4-carboxylate
Step 1 of 2: Phosphoribosylaminoimidazole-succinocarboxamide synthase, gene purC (MUL_0497), UniProt A0PLI0, EC 6.3.2.6
  5-amino-1-(5-phospho-D-ribosyl)imidazole-4-carboxylate + L-aspartate + ATP = (2S)-2-[5-amino-1-(5-phospho-beta-D-ribosyl)imidazole-4-carboxamido]succinate + ADP + phosphate + 2 H(+) [RHEA:22628]
  Evidence for the pathway: by sequence model

Sub-pathway: 5-formamido-1-(5-phospho-D-ribosyl)imidazole-4-carboxamide from 5-amino-1-(5-phospho-D-ribosyl)imidazole-4-carboxamide (10-formyl THF route)
Step 1 of 1: Bifunctional purine biosynthesis protein PurH, gene purH (MUL_4712), UniProt A0PWC5, EC 2.1.2.3, 3.5.4.10
  (6R)-10-formyltetrahydrofolate + 5-amino-1-(5-phospho-beta-D-ribosyl)imidazole-4-carboxamide = 5-formamido-1-(5-phospho-D-ribosyl)imidazole-4-carboxamide + (6S)-5,6,7,8-tetrahydrofolate [RHEA:22192]
  IMP + H2O = 5-formamido-1-(5-phospho-D-ribosyl)imidazole-4-carboxamide [RHEA:18445]
  Evidence for the pathway: by sequence model

Sub-pathway: IMP from 5-formamido-1-(5-phospho-D-ribosyl)imidazole-4-carboxamide
Step 1 of 1: Bifunctional purine biosynthesis protein PurH, gene purH (MUL_4712), UniProt A0PWC5, EC 2.1.2.3, 3.5.4.10
  (6R)-10-formyltetrahydrofolate + 5-amino-1-(5-phospho-beta-D-ribosyl)imidazole-4-carboxamide = 5-formamido-1-(5-phospho-D-ribosyl)imidazole-4-carboxamide + (6S)-5,6,7,8-tetrahydrofolate [RHEA:22192]
  IMP + H2O = 5-formamido-1-(5-phospho-D-ribosyl)imidazole-4-carboxamide [RHEA:18445]
  Evidence for the pathway: by sequence model

Pathway: IMP biosynthesis via de novo pathway (purine metabolism) in Mycobacterium ulcerans (strain Agy99).
